# Arg-tRNA(Arg)
Type: small molecule
Organism: Homo sapiens
Identifier: CHEBI:18366

Curated causal relations that act on it:
1. Multiaminoacyl-tRNA synthetase (complex: EEF1E1, EPRS1, DARS1, IARS1, QARS1, RARS1, MARS1, AIMP1, AIMP2, KARS1, LARS1) up-regulates the quantity of Arg-tRNA(Arg) (small molecule) by chemical modification.
  Evidence (PMID 28271488; Homo sapiens): Aminoacyl-tRNA synthetases (AARSs) are essential enzymes that specifically aminoacylate one tRNA molecule by the cognate amino acid. In mammals, nine synthetases, those specific for amino acids Arg, Asp, Gln, Glu, Ile, Leu, Lys, Met and Pro, associate into a multi-aminoacyl-tRNA synthetase complex, an association which is believed to play a key role in the cellular organization of translation, but also in the regulation of the translational and nontranslational functions of these enzymes.
2. arginine (small molecule) up-regulates the quantity of Arg-tRNA(Arg) (small molecule) as its precursor.
  Evidence (PMID 28271488; Homo sapiens): Aminoacyl-tRNA synthetases (AARSs) are essential enzymes that specifically aminoacylate one tRNA molecule by the cognate amino acid. In mammals, nine synthetases, those specific for amino acids Arg, Asp, Gln, Glu, Ile, Leu, Lys, Met and Pro, associate into a multi-aminoacyl-tRNA synthetase complex, an association which is believed to play a key role in the cellular organization of translation, but also in the regulation of the translational and nontranslational functions of these enzymes.
3. tRNA(Arg) (small molecule) up-regulates the quantity of Arg-tRNA(Arg) (small molecule) as its precursor.
  Evidence (PMID 28271488; Homo sapiens): Aminoacyl-tRNA synthetases (AARSs) are essential enzymes that specifically aminoacylate one tRNA molecule by the cognate amino acid. In mammals, nine synthetases, those specific for amino acids Arg, Asp, Gln, Glu, Ile, Leu, Lys, Met and Pro, associate into a multi-aminoacyl-tRNA synthetase complex, an association which is believed to play a key role in the cellular organization of translation, but also in the regulation of the translational and nontranslational functions of these enzymes.
4. EEF1A1 (Elongation factor 1-alpha 1) up-regulates Arg-tRNA(Arg) (small molecule) by relocalization.
  Evidence (PMID 23699257; Homo sapiens): During protein synthesis, eEF1A binds to and delivers aminoacylated tRNAs (aa-tRNAs) to the elongating ribosome (Fig. 1). GTP bound to eEF1A is hydrolyzed upon codon-anticodon match between an aa-tRNA in the A site of the ribosome and mRNA bound to the ribosome.
5. EEF1A1P5 (Putative elongation factor 1-alpha-like 3) up-regulates Arg-tRNA(Arg) (small molecule) by relocalization.
  Evidence (PMID 23699257; Homo sapiens): During protein synthesis, eEF1A binds to and delivers aminoacylated tRNAs (aa-tRNAs) to the elongating ribosome (Fig. 1). GTP bound to eEF1A is hydrolyzed upon codon-anticodon match between an aa-tRNA in the A site of the ribosome and mRNA bound to the ribosome.
6. EEF1A2 (Elongation factor 1-alpha 2) up-regulates Arg-tRNA(Arg) (small molecule) by relocalization.
  Evidence (PMID 23699257; Homo sapiens): During protein synthesis, eEF1A binds to and delivers aminoacylated tRNAs (aa-tRNAs) to the elongating ribosome (Fig. 1). GTP bound to eEF1A is hydrolyzed upon codon-anticodon match between an aa-tRNA in the A site of the ribosome and mRNA bound to the ribosome.